Relations of Homo sapiens PRC1 in Comparative Toxicogenomics Database, through Pathway Commons
Pathway Commons computed the links between genes from records about chemicals. Many just mean that two genes share a chemical or a treatment in the cited papers.

PRC1 has its expression controlled by CYP3A4 [PMID 33884520]; PPARA [PMID 19710929].
PRC1 has its state changed by AQP7 [PMID 11972053, 32406909]; AQP9 [PMID 11972053, 19341753, 32406909]; AS3MT [PMID 28537708, 32406909]; CTSL [PMID 23968587, 32406909]; GSTO1 [PMID 16930657, 32406909]; OGA; PNP [PMID 12928150, 19248796, 32406909]; SLCO1B1 [PMID 16479312, 32406909].
PRC1 is affected by 17beta-estradiol [PMID 16474171, 31646340]; 2,3,7,8-tetrachlorodibenzodioxine [PMID 21570461, 22298810, 26377647]; 2-palmitoylglycerol [PMID 37199045]; 5-fluorouracil [PMID 17374387, 19272435]; Arsenic Trioxide [PMID 20458559]; CGP 52608 [PMID 28238834]; Copper [PMID 20971185]; Dasatinib [PMID 20579391]; FR900359 [PMID 37730182]; N-Nitrosopyrrolidine [PMID 32234424]; Vincristine [PMID 17374387]; adefovir pivoxil [PMID 25596134]; aflatoxin B1 [PMID 20106945]; all-trans-retinoic acid [PMID 33167477]; amsacrine [PMID 17374387]; arsenite(3-) [PMID 31646340, 32406909]; azathioprine [PMID 22623647]; benzo[a]pyrene diol epoxide I [PMID 20382639]; bicalutamide [PMID 15638997]; bis(2-chloroethyl) sulfide [PMID 25102026]; bisphenol A [PMID 16474171, 25181051, 26982218, 29275510, 33376534]; cadmium atom [PMID 21120746, 31646340]; cadmium dichloride [PMID 25596134]; calcitriol [PMID 21592394]; camptothecin [PMID 17374387].
PRC1 is affected by carmustine [PMID 17374387]; chloroacetaldehyde [PMID 25596134]; cidofovir anhydrous [PMID 25596134]; cisplatin [PMID 25270620, 25596134, 27392435]; clodronic acid [PMID 25596134]; cobalt dichloride [PMID 19320972, 19376846]; coumarin [PMID 35688186]; cyclosporin A [PMID 20106945, 21632981, 25562108, 25596134, 27989131]; cytarabine [PMID 17374387]; daunorubicin [PMID 17374387]; deoxynivalenol [PMID 31863870]; diallyl trisulfide [PMID 34995734]; doxorubicin [PMID 29803840, 30031762]; enzyme inhibitor [PMID 23301498]; etoposide [PMID 17374387]; folic acid [PMID 24657277]; formaldehyde [PMID 23649840]; fulvestrant [PMID 31646340]; genistein [PMID 16474171]; geraniol [PMID 27683099]; hydroxyurea [PMID 17374387]; ifosfamide [PMID 25596134]; isoflavones [PMID 17374662]; ivermectin [PMID 32959892]; leptomycin B [PMID 20803015].
PRC1 is affected by lucanthone [PMID 21148553]; methotrexate [PMID 17374387, 24657277]; nickel atom [PMID 23195993]; paclitaxel [PMID 17374387]; palbociclib [PMID 22869556]; paracetamol [PMID 22230336]; pirinixic acid [PMID 19710929]; piroxicam [PMID 21858171]; polychlorobiphenyl [PMID 16474171]; potassium dichromate [PMID 23718831]; progesterone [PMID 18070364, 19553605, 21795739, 23012394, 23018184]; propanal [PMID 26079696]; ribonucleotide; rotenone [PMID 33512557]; silicon dioxide [PMID 25351596, 29341224]; sodium arsenite [PMID 29301061]; sunitinib [PMID 31533062]; testosterone [PMID 21592394]; thapsigargin [PMID 22378314]; trichostatin A [PMID 28542535]; troglitazone [PMID 19140230]; tunicamycin [PMID 22378314]; valproic acid [PMID 17292431, 25979313]; zoledronic acid [PMID 24714768, 25596134].
PRC1 is in a complex with G3BP1; RORA.